Caption: Verification of the endocytosis/depolymerization pathway via identification of labeled intracellular proteins. a) Illustration of the cellular uptake of cPoly(M8)‐P3, intracellular depolymerization and protein labeling. b) Venn diagram showing total identified proteins in the supernatant from samples 1–4. c) Venn diagram showing potential endosome and lysosome proteins in the supernatant from samples 1–4. d) List of identified unique endosome/lysosome proteins from sample 1. The Venn diagram was generated using TBtools‐II software [78]
Paper: Expanding the Chemical Space of Cyclic Polyphthalaldehyde via Post‐Functionalization. Liting He, et al. Adv Sci (Weinh). 2026 Mar;13(13). PMC12955877, F6
Pathway figure: Verification of the endocytosis/depolymerization pathway via identification of labeled intracellular proteins
